Relations of Homo sapiens PIK3R4 in PathBank, through Pathway Commons
The pairs below are inferred automatically from reactions and complexes. Any citations are for those, not for the pair itself.

PIK3R4 catalyses a step that follows the step catalysed by SYNJ1.
PIK3R4 catalyses a step that precedes the step catalysed by PIP5K1A.